# HELB
Organism: Homo sapiens
Identifier: Q8NG08
Protein name: DNA helicase B

Regulation collected from pathway and interaction resources:
1. ATM (Serine-protein kinase ATM) acts on HELB [SPIKE; PMID 17525332]
2. FOXP3 (Forkhead box protein P3) regulates transcription of HELB [HTRIdb; PMID 20554955]
3. Binding partners, no direction known: RPA1 [HINT, HPRD; PMID 37668474, 12181327]

Intercellular roles and location: intracellular